calycosin 7-O-glucoside biosynthesis

Organisms with evidence: Astragalus mongholicus
Source: MetaCyc

Identifier: PWY-7633
Pathway class: Glycosylation; Isoflavonoid Biosynthesis
Linked pathways: calycosin -> (-)-maackiain biosynthesis
Expected taxonomic range: Fabaceae
Expected taxonomic range: Fabaceae

Steps:
1. UDP-α-D-glucose + calycosin => calycosin 7-O-glucoside + UDP + H+ (EC 2.4.1.-; RXN-16373)
   enzyme: calycosin 7-O-glucosyltransferase [Astragalus mongholicus], encoded by UCGT (A1E3C4)

Genes (1): UCGT
